Organism: Bos taurus
Type: enzyme
General function: Involved in calcium ion binding
Specific function: Stimulates retinal guanylyl cyclase when free calcium ions concentration is low and inhibits guanylyl cyclase when free calcium ions concentration is elevated (PubMed:7520254, PubMed:8626484, PubMed:9651312, PubMed:26703466). This Ca(2+)-sensitive regulation of retinal guanylyl cyclase is a key event in recovery of the dark state of rod photoreceptors following light exposure.

Associated metabolites
Calcium

Protein: Guanylyl cyclase-activating protein 1 (gene GUCA1A, UniProt P46065, BMDBP01299)